# ecdysone O-acyltransferase
EC 2.3.1.139
Class: Transferases > Acyltransferases > Transferring groups other than aminoacyl groups
Systematic name: palmitoyl-CoA:ecdysone palmitoyltransferase
Also called: acyl-CoA:ecdysone acyltransferase; fatty acyl-CoA:ecdysone acyltransferase

Reaction
* palmitoyl-CoA + ecdysone = CoA + ecdysone palmitate

Reactions in KEGG
* Palmitoyl-CoA + Ecdysone <=> CoA + Ecdysone palmitate (R02375)

Substrates
* palmitoyl-CoA; ecdysone

Products
* CoA; ecdysone palmitate

History
* EC 2.3.1.139 created 1992

References
* Slinger AJ and Isaac RE. Acyl-CoA-ecdysone acyltransferase activity from the ovary of P. americana. Insect Biochem 18:779-784 (1988)
